Pathway figure: Temporal Dynamics of Gene Expression and Metabolic Rewiring in Wild Barley (Hordeum spontaneum) Under Salt Stress
Paper: Temporal Dynamics of Gene Expression and Metabolic Rewiring in Wild Barley (Hordeum spontaneum) Under Salt Stress. Aala A. Abulfaraj, et al. Int J Mol Sci. 2026 Jan;27(1). PMC12786027, F8

Caption: Temporal enrichment of enzymes in glutathione-centric metabolic pathway in salt-stressed wild barley (Hordeum spontaneum) leaves exposed to 500 mM NaCl across four intervals (0 h, 2 h, 12 h, 24 h), highlighting enzymatic upregulation driving biosynthesis of the core metabolite glutathione and critical end-products N-acetyl-glutamate and glycine. Further information is available in Figures S10, S21, S22, S24 and S29
